# Cassaine
KEGG compound C08670

## Properties
Formula: C24H39NO4
Exact mass: 405.2879
Mol weight: 405.57

## Classification
Phytochemical compounds > Alkaloids > Alkaloids derived by amination reactions > Terpenoid alkaloids

## Cross-references
CAS: 468-76-8
PubChem: 10863
ChEBI: 3454
KNApSAcK: C00001626
J-GLOBAL: J10.137K
